dTDP-β-D-fucofuranose biosynthesis

Organisms with evidence: Escherichia coli str. K-12 substr. MG1655, Saccharopolyspora spinosa, Haloferax volcanii, Streptomyces antibioticus, Saccharopolyspora erythraea NRRL 2338, Escherichia coli, Streptomyces sp. KCTC 0041BP, Aneurinibacillus thermoaerophilus, Streptomyces venezuelae, Actinoalloteichus caeruleus, Streptomyces argillaceus, Streptomyces ravidus, Streptomyces fradiae, Streptomyces peucetius subsp. caesius, Sulfurisphaera tokodaii, Micromonospora megalomicea, Streptomyces venezuelae ATCC 10712
Source: MetaCyc

Identifier: PWY-7312
Synonyms: dTDP-β-D-fucofuranose biosynthesis
Pathway class: dTDP-sugar Biosynthesis
Part of: superpathway of dTDP-glucose-derived O-antigen building blocks biosynthesis
Expected taxonomic range: Enterobacteriaceae

Reactions in order:
1. dTTP + α-D-glucopyranose 1-phosphate + H+ => dTDP-α-D-glucose + diphosphate (EC 2.7.7.24; DTDPGLUCOSEPP-RXN)
   enzyme: dTDP-glucose pyrophosphorylase [Escherichia coli], encoded by rffH (b3789); located in cytosol
   enzyme: glucose-1-phosphate thymidylyltransferase [Saccharopolyspora spinosa], encoded by gtt (Q93EK1)
   enzyme: glucose-1-phosphate thymidylyltransferase [Haloferax volcanii], encoded by agl11 (HVO_2057)
   enzyme: glucose-1-phosphate thymidylyltransferase [Streptomyces antibioticus], encoded by oleS (Q9RR29)
   enzyme: glucose-1-phosphate thymidylyltransferase [Saccharopolyspora erythraea], encoded by rfbA (A4FPS2)
   enzyme: glucose-1-phosphate thymidylyltransferase [Escherichia coli], encoded by rmlA (Q6E7F3)
   enzyme: glucose-1-phosphate thymidylyltransferase [Streptomyces sp. KCTC 0041BP], encoded by gerD (Q331R2)
   enzyme: glucose-1-phosphate thymidylyltransferase [Aneurinibacillus thermoaerophilus], encoded by rmlA (Q6T1W3)
   enzyme: glucose-1-phosphate thymidylyltransferase [Streptomyces venezuelae], encoded by desIII (Q9ZGH2), jadQ
   enzyme: glucose-1-phosphate thymidylyltransferase [Actinoalloteichus caeruleus], encoded by novV (Q9L9E6)
   enzyme: dTDP-glucose pyrophosphorylase [Escherichia coli], encoded by rfbA (b2039); cofactors: Mg2+; inhibited by UDP-D-glucose (competitive), diphosphate, dTDP-β-L-rhamnose, dTDP-α-D-glucose; located in cytosol
   enzyme: glucose-1-phosphate thymidylyltransferase, gene not recorded
   enzyme: glucose-1-phosphate thymidylyltransferase [Streptomyces argillaceus], encoded by mtmD (Q194R4)
   enzyme: glucose-1-phosphate thymidylyltransferase [Streptomyces ravidus], encoded by ravd (D1H0J0)
   enzyme: glucose-1-phosphate thymidylyltransferase [Streptomyces fradiae], encoded by tylA1 (Q54143)
   enzyme: glucose-1-phosphate thymidylyltransferase [Streptomyces peucetius subsp. caesius], encoded by dnmL (C6K8M0)
   enzyme: glucose-1-phosphate thymidylyltransferase [Sulfolobus tokodaii], encoded by ST0452 (STK_04520); cofactors: Mg2+
   enzyme: glucose-1-phosphate thymidylyltransferase [Micromonospora megalomicea], encoded by megL
2. dTDP-α-D-glucose => H2O + dTDP-4-dehydro-6-deoxy-α-D-glucopyranose (EC 4.2.1.46; DTDPGLUCDEHYDRAT-RXN)
   enzyme: dTDP-glucose 4,6-dehydratase [Streptomyces sp. KCTC 0041BP], encoded by gerE (Q331R3); cofactors: NAD+
   enzyme: dTDP-glucose 4,6-dehydratase [Escherichia coli], encoded by rmlB (Q6E7F4)
   enzyme: dTDP-glucose 4,6-dehydratase [Aneurinibacillus thermoaerophilus], encoded by rmlB (Q6T1W2)
   enzyme: dTDP-glucose 4,6-dehydratase [Streptomyces venezuelae], encoded by desIV (Q9ZGH3), jadT (Q939Q5)
   enzyme: dTDP-glucose 4,6-dehydratase [Actinoalloteichus caeruleus], encoded by novT (Q9L9E8)
   enzyme: dTDP-glucose 4,6-dehydratase, gene not recorded
   enzyme: dTDP-glucose 4,6-dehydratase [Streptomyces fradiae], encoded by tylA2 (Q54144)
   enzyme: dTDP-glucose 4,6-dehydratase [Escherichia coli], encoded by rfbB (b2041); cofactors: NAD+; inhibited by R'C(R)SH, dTDP-6-deoxy-α-D-glucose (competitive); located in cytosol
   enzyme: dTDP-glucose 4,6-dehydratase [Streptomyces argillaceus], encoded by mtmE (Q194R3)
   enzyme: dTDP-D-glucose 4,6-dehydratase [Streptomyces peucetius subsp. caesius], encoded by dnmM (Q9R5L1); cofactors: NAD+
   enzyme: dTDP-glucose 4,6-dehydratase [Streptomyces ravidus], encoded by ravE (D1H0J1); cofactors: NAD+
   enzyme: dTDP-glucose 4,6-dehydratase [Streptomyces antibioticus], encoded by oleE (Q9RR28)
   enzyme: dTDP-glucose-4,6-dehydratase [Haloferax volcanii], encoded by agl12 (HVO_2059)
   enzyme: dTDP-glucose 4,6-dehydratase [Saccharopolyspora erythraea], encoded by gdh (Q54116); cofactors: NAD+; inhibited by dTTP (competitive), dTDP (competitive)
   enzyme: dTDP-glucose 4,6-dehydratase [Escherichia coli], encoded by rffG (b3788); cofactors: NAD+; located in cytosol
   enzyme: dTDP-glucose 4,6-dehydratase [Saccharopolyspora spinosa], encoded by gdh (Q93EK0); activated by NAD+
   enzyme: dTDP-glucose 4,6-dehydratase [Micromonospora megalomicea], encoded by megM
3. dTDP-4-dehydro-6-deoxy-α-D-glucopyranose + NAD(P)H + H+ => dTDP-α-D-fucopyranose + NAD(P)+ (EC 1.1.1.266; RXN-14532)
   enzyme: dTDP-4-dehydro-6-deoxyglucose reductase [Escherichia coli], encoded by fcf1 (Q6E7F2); inhibited by Cu2+
4. dTDP-α-D-fucopyranose <=> dTDP-D-β-fucofuranose (EC 5.4.99.59; RXN-14533)
   enzyme: dTDP-fucopyranose mutase [Escherichia coli], encoded by fcf2 (Q6E7F1)

Genes (33): rffH, gtt, agl11, oleS, rfbA, rmlA, gerD, desIII, novV, mtmD, ravd, tylA1, dnmL, ST0452, megL, jadQ, gerE, rmlB, desIV, novT, tylA2, rfbB, jadT, mtmE, dnmM, ravE, oleE, agl12, gdh, rffG, megM, fcf1, fcf2
